3-phenylpropanoate dioxygenase
EC 1.14.12.19
Class: Oxidoreductases > Acting on paired donors, with incorporation or reduction of molecular oxygen > With NADH or NADPH as one donor, and incorporation of two atoms of oxygen into the other donor
Systematic name: 3-phenylpropanoate,NADH:oxygen oxidoreductase (2,3-hydroxylating)
Also called: HcaA1A2CD; Hca dioxygenase; 3-phenylpropionate dioxygenase

Reaction:
* (1) 3-phenylpropanoate + NADH + H+ + O2 = 3-(cis-5,6-dihydroxycyclohexa-1,3-dien-1-yl)propanoate + NAD+
* (2) (2E)-3-phenylprop-2-enoate + NADH + H+ + O2 = (2E)-3-(2,3-dihydroxyphenyl)prop-2-enoate + NAD+

Reactions in KEGG:
* trans-Cinnamate + Oxygen + NADH + H+ <=> cis-3-(3-Carboxyethenyl)-3,5-cyclohexadiene-1,2-diol + NAD+ (R06783)
* Phenylpropanoate + Oxygen + NADH + H+ <=> cis-3-(Carboxy-ethyl)-3,5-cyclo-hexadiene-1,2-diol + NAD+ (R06782)

Substrates:
* 3-phenylpropanoate; NADH; H+; O2; (2E)-3-phenylprop-2-enoate

Products:
* 3-(cis-5,6-dihydroxycyclohexa-1,3-dien-1-yl)propanoate; NAD+; (2E)-3-(2,3-dihydroxyphenyl)prop-2-enoate

Pathways:
* Phenylalanine metabolism (map00360)
* Metabolic pathways (map01100)
* Microbial metabolism in diverse environments (map01120)

Comment:
* This enzyme catalyses a step in the pathway of phenylpropanoid compounds degradation. It catalyses the insertion of both atoms of molecular oxygen into positions 2 and 3 of the phenyl ring of 3-phenylpropanoate or (2E)-3-phenylprop-2-enoate.

Orthologs:
* 3-phenylpropionate/trans-cinnamate dioxygenase subunit alpha (hcaE, hcaA1, K05708): E. coli hcaE
* 3-phenylpropionate/trans-cinnamate dioxygenase subunit beta (hcaF, hcaA2, K05709): E. coli hcaF

History:
* EC 1.14.12.19 created 2005, modified 2011

References:
* Diaz E et al. Characterization of the hca cluster encoding the dioxygenolytic pathway for initial catabolism of 3-phenylpropionic acid in Escherichia coli K-12. J Bacteriol 180:2915-23 (1998) PMID:9603882
* Burlingame R and Chapman PJ. Catabolism of phenylpropionic acid and its 3-hydroxy derivative by Escherichia coli. J Bacteriol 155:113-21 (1983) PMID:6345502
